Data on one enzyme class from the literature (BRENDA) (part 9 of 9)
Reaction: A thioglucoside + H2O = a sugar + a thiol

Purification:
- 2 isoenzymes; Raphanus sativus [Jwanny 1995]
- at least 2 isoenzymes; Brassica napus [MacLeod 1986]
- complexes with myrosinase and myrosinase-binding protein; Brassica napus [Falk 1995]
- Con-A-Sepharose column chromatography, SP-Sepharose column chromatography, and Superdex 200 gel filtration; Sinapis alba [Braschi 2011]
- fast and gentle procedure for hte isolation of enzyme complex from seed; Brassica carinata [Bellostas 2007]
- fast and gentle procedure for the isolation of enzyme complex from seed; Brassica napus, Brassica oleracea, Sinapis alba [Bellostas 2007]
- immobilized metal affinity chromatography; Carica papaya [Nong 2010]
- myrosinase A, B and C; Sinapis alba [Bjoerkman 1972]
- myrosinase C1, C2 and C3; Brassica napus [Loennerdal 1973]
- myrosinase I and II; Brassica napus [James 1991]
- native enzyme; Brevicoryne brassicae [Bhat 2019]
- native enzyme 1318fold from broccoli by ammonium sulfate fractionation followed by concanavalin A affinity chromatography, with an intermediate dialysis step; Brassica oleracea [Mahn 2014]
- native enzyme 69.3fold from leaves to homogeneity by ammonium sulfate fractionation, ultrafiltration, concanavalin A affinity chromatography, and gel filtation; Lepidium latifolium [Bhat 2015]
- native enzyme by three chromatographic step involving gel filtration; Phyllotreta striolata [Beran 2014]
- native enzyme from cell-free seed extract by ammonium sulfate fractionation; Sinapis alba [Cordeiro 2014]
- native enzyme from freeze-dried 3-day-old broccoli sprouts 5.51fold for mobile enzyme fraction, and 14.6fold from counter-current chromatography; Brassica oleracea [Wade 2015a]
- native enzyme from freeze-dried 7-day-old daikon sprouts 3.45fold for mobile enzyme fraction, and 22.9fold from counter-current chromatography; Raphanus sativus [Wade 2015a]
- native enzyme from freeze-dried leaves 2.20fold for mobile enzyme fraction, and 61.5fold from counter-current chromatography; Moringa oleifera [Wade 2015a]
- native enzyme from inflorescences by ammonium sulfate fractionation, dialysis, concanavalin A affinity chromatography, and gel filtration; Brassica oleracea var. italica [Roman 2018]
- native enzyme from leaves; Lepidium latifolium [Bhat 2019]
- native enzyme from powder of freeze-dried seedlings of Brussels sprouts, by solubilization, and concanavalin A affinity chromatography with elution by methyl-alpha-D-mannopyranoside; Brassica oleracea var. gemmifera [Wang 2018]
- native enzyme from root by ammonium sulfate fractionation and gel filtration; Raphanus sativus [Lim 2015]
- native enzyme from roots; Armoracia rusticana, Eutrema japonicum [Bhat 2019]
- native enzyme from seedlings or roots; Raphanus sativus [Bhat 2019]
- native enzyme from seedlings or seeds; Lepidium sativum [Bhat 2019]
- native enzyme from seedlings, partially from seed; Brassica napus [Bhat 2019]
- native enzyme from seeds; Sinapis alba, Crambe hispanica subsp. abyssinica [Besle 2010, Bhat 2019]
- native enzyme from seeds 4.54fold for mobile enzyme fraction, and 41.8fold from counter-current chromatography; Sinapis alba [Wade 2015a]
- native enzyme from sprouts; Brassica oleracea var. italica [Bhat 2019]
- native enzyme partially; Aspergillus sydowii [Bhat 2019]
- native isozyme CpTGG1 from leaves; Carica papaya [Bhat 2019]
- native isozyme CpTGG2 from roots; Carica papaya [Bhat 2019]
- native isozyme TGG1 from leaves; Arabidopsis thaliana [Bhat 2019]
- native isozyme TGG2 from leaves; Arabidopsis thaliana [Bhat 2019]
- native isozyme TGG4 from roots; Arabidopsis thaliana [Bhat 2019]
- native isozyme TGG5 from roots; Arabidopsis thaliana [Bhat 2019]
- partial purification of the seed enzyme; Brassica juncea [Bhat 2019]
- rapid isolation of catalytically active plant myrosinase from 3-day-old sprouts at high yield and purity, involving three main steps: (i) selective solvation, (ii) counter-current chromatography (CCC) using an aqueous two-phase system (ATPS) mixture of potassium phosphate and polyethylene glycol (PEG), and (iii) in-line desalting. This is followed by ultrafiltration and concanavalin A affinity chromatography. Method optimization and evaluation; Brassica oleracea var. italica [Wade 2015b]
- rapid isolation of catalytically active plant myrosinase from 7-day-old sprouts at high yield and purity, involving three main steps: (i) selective solvation, (ii) counter-current chromatography (CCC) using an aqueous two-phase system (ATPS) mixture of potassium phosphate and polyethylene glycol (PEG), and (iii) in-line desalting. This is followed by ultrafiltration and concanavalin A affinity chromatography. Method optimization and evaluation; Raphanus sativus [Wade 2015b]
- rapid isolation of catalytically active plant myrosinase from fresh leaves at high yield and purity, involving three main steps: (i) selective solvation, (ii) counter-current chromatography (CCC) using an aqueous two-phase system (ATPS) mixture of potassium phosphate and polyethylene glycol (PEG), and (iii) in-line desalting. This is followed by ultrafiltration and concanavalin A affinity chromatography. Method optimization and evaluation; Moringa oleifera [Wade 2015b]
- rapid isolation of catalytically active plant myrosinase from fresh seed powder at high yield and purity, involving three main steps: (i) selective solvation, (ii) counter-current chromatography (CCC) using an aqueous two-phase system (ATPS) mixture of potassium phosphate and polyethylene glycol (PEG), and (iii) in-line desalting. This is followed by ultrafiltration and concanavalin A affinity chromatography. Method optimization and evaluation; Sinapis alba [Wade 2015b]
- recombinant; Brassica napus [Haertel 2002]
- recombinant His-tagged root isozymes TGG4 and TGG5 and His-tagged leaf isozyme TGG1 from Pichia pastoris by nickel affinity chromatography to homogeneity; Arabidopsis thaliana [Andersson 2009]
- recombinant His6-tagged ArMy2 from Pichia pastoris by nickel affinity chromatography; Armoracia rusticana [Loebers 2014]
- recombinant TGG2 from Pichia pastoris; Carica papaya [Wang 2009]
- TGG1 51.9fold from from T-DNA insertion lines of Arabidopsis using lectin affinity and anion exchange chromatography; Arabidopsis thaliana [Zhou 2012]
- TGG2 84.2fold from from T-DNA insertion lines of Arabidopsis using lectin affinity and anion exchange chromatography; Arabidopsis thaliana [Zhou 2012]
- three different forms of enzyme: Ca, Cb and Cc; Brassica napus [Bones 1989]

Application:
- agriculture (larvae of the sawfly Athalia rosae are highly tolerant to variations in the glucosinolate-myrosinase system of its host Brassica juncea. In plants showing high levels of glucosinolate or of enzyme activity, a significant decrease is observed upon treatment with the larvae, whereas levels of insoluble myrosinases coverge in plant lines with high and low level of activity after feeding of larvae); Brassica juncea [Mueller 2006]
- agriculture (spraying exogenous plant hormone methyl jasmonate upon radish sprout decreases the activity of myrosinase and the amount of 4-methylthio-3-butenylisothiocyanate but increases the total phenolic content which results in increased 2,2-diphenyl-1-picrylhydrazyl free radical scavenging capacity); Raphanus sativus [Kim 2006]
- analysis (micellar electrokinetic capillary chromatography method for monitoring the myrosinase catalyzed hydrolysis of 2-hydroxy substituted glucosinolates and formation of the corresponding oxazolidine-2-thiones and nitriles. Method has a detection limit of 0.04 mM and a limit of quantification of 0.2 mM and 0.3 mM for the glucosibarin-derived oxazolidine-2-thione and nitrile, respectivityl); Brassica carinata [Bellostas 2006]
- biotechnology (Aspergillus sp. NR463U4 maintains constant myrosinase production for 8 months. High production and prolonged stability of myrosinase demonstrates that this mutant could be a candidate for industrial application); Aspergillus sp. [Butrindr 2004]
- nutrition (in intact vegetable tissues, the enzyme is present in compartments separated from its substrate, the glucosinolates. The enzymatic hydrolysis can merely occur after cellular disruption. In this respect, processes such as cutting, cooking, freezing, or pressurizing of the vegetables will have large effect on the glucosinolate hydrolysis by myrosinase); Brassica oleracea [Ludikhuyze 2000]
- nutrition (study on kinetics of thermal enzyme inactivation in broccoli juice at elevated pressure for optimization of health effects. Pressure has an antagonistic effect on thermal inactivation at 50°C and above. Isothiocyanates formed by enzyme are relatively thermolabile and pressure stable); Brassica oleracea [Van Eylen 2007]
- pharmacology sulforaphane, the reactive isothiocyanate that potently inhibits neoplastic cellular processes and prevents a number of disease states in humans, is difficult to deliver in an enriched and stable form for purposes of direct human consumption. Evaluation of the bioavailability of sulforaphane, either by direct administration of glucoraphanin (a glucosinolate, or beta-thioglucoside-N-hydroxysulfate), or by co-administering glucoraphanin and the enzyme myrosinase to catalyze its conversion to sulforaphane at economic, reproducible and sustainable yields, overview. Following administration of glucoraphanin in a commercially prepared dietary supplement to a small number of human volunteers, the volunteers have equivalent output of sulforaphane metabolites in their urine to that which they produce when given an equimolar dose of glucoraphanin in a simple boiled and lyophilized extract of broccoli sprouts. Furthermore, when either broccoli sprouts or seeds are administered directly to subjects without prior extraction and consequent inactivation of endogenous myrosinase, regardless of the delivery matrix or dose, the sulforaphane in those preparations is 3 to 4fold more bioavailable than sulforaphane from glucoraphanin delivered without active plant myrosinase; Brassica oleracea var. italica [Fahey 2015]

Temperature Stability [°C]:
- 60 inactivation at or above; Sinapis alba [van Eylen 2006]

Enzyme: EC 3.2.1.147: thioglucosidase.
Names used:
- TGGs belong to the glycosyl hydrolase family 1; Carica papaya [Wang 2009]
- ArMy2; Armoracia rusticana [Loebers 2014]
- AtBGLU37; Arabidopsis thaliana [Ahuja 2016]
- AtBGLU38; Arabidopsis thaliana [Zhao 2015, Ahuja 2016]
- atypical myrosinase; Arabidopsis thaliana [Zhao 2015]
- beta-glucosidase 26, peroxisomal (UniProt); Arabidopsis thaliana [Zhao 2015]
- beta-glucosidase 37; Arabidopsis thaliana [Ahuja 2016]
- beta-glucosidase 38; Arabidopsis thaliana [Zhao 2015, Ahuja 2016]
- beta-thioglucosidase; Brassica oleracea, Carica papaya, Sinapis alba, Brevicoryne brassicae, Psylliodes chrysocephala [Zhu 2010, Nong 2010, Braschi 2011, Bhat 2019, Beran 2018]
- beta-thioglucosidase glucohydrolase; Brassica oleracea, Brevicoryne brassicae [Mahn 2014, Bhat 2019]
- beta-thioglucoside glucohydrolase; Carica papaya, Brassica oleracea var. capitata, Sinapis alba, Arabidopsis thaliana, Lepidium latifolium [Wang 2009, Penas 2011, Baasanjav-Gerber 2011, Zhou 2012, Bhat 2019, Bhat 2015]
- beta-thioglucoside glucohydrolase,; Armoracia rusticana [Li 2004]
- BGLU26; Arabidopsis thaliana [Zhao 2015]
- CpTGG1; Carica papaya [Bhat 2019]
- CpTGG2; Carica papaya [Bhat 2019]
- EC 3.2.3.1 (formerly); Lepidium meyenii [Yabar 2011]
- MYR; Brassica napus, Sinapis alba, Brassica oleracea, Tropaeolum tuberosum [Borgen 2010, Yang 2011, Braschi 2011, Oliviero 2014, Campos 2019]
- MYR II; Armoracia rusticana [Loebers 2014]
- MYR1 myrosinase; Brassica napus [Haertel 2002]
- Myr1.Bn1; Brassica napus [Bhat 2019]
- Myr2.Bn1; Brassica napus [Bhat 2019]
- MYRc; Crambe hispanica subsp. abyssinica [Bernardi 2003]
- MYRI; Brassica napus [Bhat 2019]
- MYRII; Brassica napus [Bhat 2019]
- myrosinase; Sinapis alba, Arabidopsis thaliana, Brassica napus, Brassica oleracea, Raphanus sativus, Brassica rapa subsp. oleifera, Brassica rapa, Carica papaya, Tropaeolum majus, Brassica juncea, Brassica nigra, Raphanus raphanistrum, Athalia rosae, Lepidium virginicum, Lepidium meyenii, Brassica oleracea var. capitata, Sinapis arvensis, Arabis hirsuta, Arabis soyeri, Moringa oleifera, Armoracia rusticana, Phyllotreta striolata, Fusarium oxysporum, Macrophomina phaseolina, Setophoma terrestris, Paraphoma radicina, Escherichia coli, Aspergillus niger, Enterobacter cloacae, Aspergillus sydowii, Lepidium sativum, Crambe hispanica subsp. abyssinica, Enterococcus casseliflavus, Lepidium latifolium, Eutrema halophilum, Brevicoryne brassicae, Brassica oleracea var. italica, Eutrema japonicum, Capparis spinosa var. ovata, Ligilactobacillus agilis, Brassica juncea var. juncea, Brassica oleracea var. gemmifera, Psylliodes chrysocephala, Tropaeolum tuberosum, Brassica rapa subsp. pekinensis, Brassica oleracea var. alboglabra, Thellungiella [van Eylen 2006, Andreasson 2001, Husebye 2002, Besle 2010, Zhu 2010, Kissen 2009, Borgen 2010, Textor 2009, Andersson 2009, Wang 2009, Rahmanpour 2010, Yabar 2011, Yang 2011, Kato 2011, Penas 2011, Ahuja 2011, Nong 2010, Baasanjav-Gerber 2011, Winde 2011, Braschi 2011, Oliviero 2014, Cordeiro 2014, Mahn 2014, Dosz 2014, Wade 2015a]
- myrosinase; further papers [Liebminger 2012, Loebers 2014, Zhou 2012, Lim 2015, Beran 2014, Szuecs 2018, Bhat 2019, Okunade 2015, Wang 2018, Roman 2018, Beran 2018, Wang 2015, Campos 2019, Bhat 2015, Wade 2015b, Martinez-Ballesta 2015, Zhao 2015, Fahey 2015, Ahuja 2016]
- myrosinase 1; Arabidopsis thaliana [Islam 2009]
- myrosinase 2; Arabidopsis thaliana [Islam 2009]
- myrosinase A; Sinapis alba [Eriksson 2001]
- myrosinase B; Sinapis alba [Eriksson 2001]
- PEN2; Arabidopsis thaliana [Zhao 2015]
- PYK10 myrosinase; Arabidopsis thaliana [Nakano 2017]
- sinigrinase; Brevicoryne brassicae [Bhat 2019]
- sinigrinase 1; Arabidopsis thaliana [Zhao 2015, Ahuja 2016]
- sinigrinase 2; Arabidopsis thaliana [Ahuja 2016]
- TGG; Arabidopsis thaliana [Zhou 2012]
- TGG1; Arabidopsis thaliana, Carica papaya [Husebye 2002, Islam 2009, Nong 2010, Liebminger 2012, Zhou 2012, Bhat 2019, Zhao 2015, Ahuja 2016]
- TGG2; Arabidopsis thaliana, Carica papaya [Islam 2009, Wang 2009, Liebminger 2012, Zhou 2012, Bhat 2019, Ahuja 2016]
- TGG4; Arabidopsis thaliana [Bhat 2019]
- TGG5; Arabidopsis thaliana [Bhat 2019]
- thioglucosidase 1; Arabidopsis thaliana [Zhao 2015, Ahuja 2016]
- thioglucosidase 2; Arabidopsis thaliana [Ahuja 2016]
- thioglucoside glucohydrolase; Lepidium meyenii, Sinapis alba [Yabar 2011, Yang 2011]
- thioglucoside glucohydrolase 1; Arabidopsis thaliana [Husebye 2002]
- thioglycosidase; Homo sapiens, Bacteroides thetaiotaomicron [Cetinbas 2006, Dennis 2006]
- WjMYR; Eutrema japonicum [Bhat 2019]

References:
[Bones 1989] Bones, A.; Slupphaug, G. Purification, characterization and partial amino acid sequencing of beta-thioglucosidase from Brassica napus (1989), J. Plant Physiol., 134, 722-729.
[MacLeod 1986] MacLeod, A.J.; Rossiter, J.T. Isolation and examination of thioglucoside glucohydrolase from seeds of Brassica napus (1986), Phytochemistry, 25, 1047-1051.
[Loennerdal 1973] Loennerdal, B.; Janson, J.C. Studies on myrosinases. II. Purification and characterization of a myrosinase from rapeseed (Brassica napus L.) (1973), Biochim. Biophys. Acta, 315, 421-429.
[Bjoerkman 1972] Bjoerkman, R.; Janson, J.C. Studies on myrosinases. I. Purification and characterization of a myrosinase from white mustard seed (Sinapis alba, L.) (1972), Biochim. Biophys. Acta, 276, 508-518.
[James 1991] James, D.C.; Rossiter, J.T. Development and characteristics of myrosinase in Brassica napus during early seedling growth (1991), Physiol. Plant., 82, 163-170.
[Jwanny 1995] Jwanny, E.W.; El-Sayed, S.T.; Rashad, M.M.; Mahmoud, A.E.; Abdallah, N.M. Myrosinase from roots of Raphanus sativus (1995), Phytochemistry, 39, 1301-1303.
[Falk 1995] Falk, A.; Ek, B.; Rask, L. Characterization of a new myrosinase in Brassica napus (1995), Plant Mol. Biol., 27, 863-874.
[Butrindr 2004] Butrindr, B.; Niamsup, H.; Shank, L.; Rakariyatham, N. Myrosinase overproducing mutants of Aspergillus sp. NR463 (2004), Ann. Microbiol., 54, 493-501.
[van Eylen 2006] van Eylen, D.; Indrawat, I.; Hendrickx, M.; Van Loey, A. Temperature and pressure stability of mustard seed (Sinapis alba L.) myrosinase (2006), Food Chem., 97, 263-271.
[Bernardi 2003] Bernardi, R.; Finiguerra, M.G.; Rossi, A.A.; Palmieri, S. Isolation and biochemical characterization of a basic myrosinase from ripe Crambe abyssinica seeds, highly specific for epi-progoitrin (2003), J. Agric. Food Chem., 51, 2737-2744.
[Li 2004] Li, X.; Kushad, M.M. Correlation of glucosinolate content to myrosinase activity in horseradish (Armoracia rusticana) (2004), J. Agric. Food Chem., 52, 6950-6955.
[Ludikhuyze 2000] Ludikhuyze, L.; Rodrigo, L.; Hendrickx, M. The activity of myrosinase from broccoli (Brassica oleracea L. cv. Italica): influence of intrinsic and extrinsic factors (2000), J. Food Prot., 63, 400-403.
[Eriksson 2001] Eriksson, S.; Ek, B.; Xue, J.; Rask, L.; Meijer, J. Identification and characterization of soluble and insoluble myrosinase isoenzymes in different organs of Sinapis alba (2001), Physiol. Plant., 111, 353-364.
[Andreasson 2001] Andreasson, E.; Bolt Jorgensen, L.; Hoeglund, A.S.; Rask, L.; Meijer, J. Different myrosinase and idioblast distribution in Arabidopsis and Brassica napus (2001), Plant Physiol., 127, 1750-1763.
[Husebye 2002] Husebye, H.; Chadchawan, S.; Winge, P.; Thangstad, O.P.; Bones, A.M. Guard cell- and phloem idioblast-specific expression of thioglucoside glucohydrolase 1 (myrosinase) in Arabidopsis (2002), Plant Physiol., 128, 1180-1188.
[Haertel 2002] Haertel, F.V.; Brandt, A. Characterization of a Brassica napus myrosinase expressed and secreted by Pichia pastoris (2002), Protein Expr. Purif., 24, 221-226.
[Mueller 2006] Mueller, C.; Sieling, N. Effects of glucosinolate and myrosinase levels in Brassica juncea on a glucosinolate-sequestering herbivore - and vice versa (2006), Chemoecology, 16, 191-201.
[Kim 2006] Kim, H.J.; Chen, F.; Wang, X.; Choi, J.H. Effect of methyl jasmonate on phenolics, isothiocyanate, and metabolic enzymes in radish sprout (Raphanus sativus L.) (2006), J. Agric. Food Chem., 54, 7263-7269.
[Van Eylen 2007] Van Eylen, D.; Oey, I.; Hendrickx, M.; Van Loey, A. Kinetics of the stability of broccoli (Brassica oleracea Cv. Italica) myrosinase and isothiocyanates in broccoli juice during pressure/temperature treatments (2007), J. Agric. Food Chem., 55, 2163-2170.
[Bellostas 2007] Bellostas, N.; Petersen, I.L.; Sorensen, J.C.; Sorensen, H. A fast and gentle method for the isolation of myrosinase complexes from Brassicaceous seeds (2007), J. Biochem. Biophys. Methods, 70, 918-925.
[Bellostas 2006] Bellostas, N.; Sörensen, J.C.; Sörensen, H. Micellar electrokinetic capillary chromatography - synchronous monitoring of substrate and products in the myrosinase catalysed hydrolysis of glucosinolates (2006), J. Chromatogr. A, 1130, 246-252.
[Cetinbas 2006] Cetinbas, N.; Macauley, M.S.; Stubbs, K.A.; Drapala, R.; Vocadlo, D.J. Identification of Asp174 and Asp175 as the Key Catalytic Residues of Human O-GlcNAcase by Functional Analysis of Site-Directed Mutants (2006), Biochemistry, 45, 3835-3844.
[Dennis 2006] Dennis, R.J.; Taylor, E.J.; Macauley, M.S.; Stubbs, K.A.; Turkenburg, J.P.; Hart, S.J.; Black, G.N.; Vocadlo, D.J.; Davies, G.J. Structure and mechanism of a bacterial beta -glucosaminidase having O-GlcNAcase activity (2006), Nat. Struct. Mol. Biol., 13, 365-371.
[Besle 2010] Besle, A.; Brazzolotto, X.; Tatibouet, A.; Cerniauskaite, D.; Gallienne, E.; Rollin, P.; Burmeister, W.P. A micromolar O-sulfated thiohydroximate inhibitor bound to plant myrosinase (2010), Acta Crystallogr. Sect. F, 66, 152-155.
[Zhu 2010] Zhu, N.; Soendergaard, M.; Jeffery, E.H.; Lai, R.H. The impact of loss of myrosinase on the bioactivity of broccoli products in F344 rats (2010), J. Agric. Food Chem., 58, 1558-1563.
[Kissen 2009] Kissen, R.; Bones, A.M. Nitrile-specifier proteins involved in glucosinolate hydrolysis in Arabidopsis thaliana (2009), J. Biol. Chem., 284, 12057-12070.
[Borgen 2010] Borgen, B.H.; Thangstad, O.P.; Ahuja, I.; Rossiter, J.T.; Bones, A.M. Removing the mustard oil bomb from seeds: transgenic ablation of myrosin cells in oilseed rape (Brassica napus) produces MINELESS seeds (2010), J. Exp. Bot., 61, 1683-1697.
[Textor 2009] Textor, S.; Gershenzon, J. Herbivore induction of the glucosinolate-myrosinase defense system: major trends, biochemical bases and ecological significance (2009), Phytochem. Rev., 8, 149-170.
[Andersson 2009] Andersson, D.; Chakrabarty, R.; Bejai, S.; Zhang, J.; Rask, L.; Meijer, J. Myrosinases from root and leaves of Arabidopsis thaliana have different catalytic properties (2009), Phytochemistry, 70, 1345-1354.
[Islam 2009] Islam, M.M.; Tani, C.; Watanabe-Sugimoto, M.; Uraji, M.; Jahan, M.S.; Masuda, C.; Nakamura, Y.; Mori, I.C.; Murata, Y. Myrosinases, TGG1 and TGG2, redundantly function in ABA and MeJA signaling in Arabidopsis guard cells (2009), Plant Cell Physiol., 50, 1171-1175.
[Wang 2009] Wang, M.; Li, D.; Sun, X.; Zhu, Y.; Nong, H.; Zhang, J. Characterization of a root-specific ?-thioglucoside glucohydrolase gene in Carica papaya and its recombinant protein expressed in Pichia pastoris (2009), Plant Sci., 177, 716-723.
[Rahmanpour 2010] Rahmanpour, S.; Backhouse, D.; Nonhebel, H. Reaction of glucosinolate-myrosinase defence system in Brassica plants to pathogenicity factor of Sclerotinia sclerotiorum (2010), Eur. J. Plant Pathol., 128, 429-433.
[Yabar 2011] Yabar, E.; Pedreschi, R.; Chirinos, R.; Campos, D. Glucosinolate content and myrosinase activity evolution in three maca (Lepidium meyenii Walp.) ecotypes during preharvest, harvest and postharvest drying (2011), Food Chem., 127, 1576-1583.
[Yang 2011] Yang, Y.; Liao, X.; Hu, X.; Zhang, Y.; Chen, F.; Wu, J. The contribution of high pressure carbon dioxide in the inactivation kinetics and structural alteration of myrosinase (2011), Int. J. Food Sci. Technol., 46, 1545-1553.
[Kato 2011] Kato, M.; Imayoshi, Y.; Iwabuchi, H.; Shimomura, K. Kinetic changes in glucosinolate-derived volatiles by heat-treatment and myrosinase activity in Nakajimana (Brassica rapa L. cv. Nakajimana) (2011), J. Agric. Food Chem., 59, 11034-11039.
[Penas 2011] Penas, E.; Frias, J.; Martinez-Villaluenga, C.; Vidal-Valverde, C. Bioactive compounds, myrosinase activity, and antioxidant capacity of white cabbages grown in different locations of Spain (2011), J. Agric. Food Chem., 59, 3772-3779.
[Ahuja 2011] Ahuja, I.; Borgen, B.H.; Hansen, M.; Honne, B.I.; Mueller, C.; Rohloff, J.; Rossiter, J.T.; Bones, A.M. Oilseed rape seeds with ablated defence cells of the glucosinolate-myrosinase system. Production and characteristics of double haploid MINELESS plants of Brassica napus L. (2011), J. Exp. Bot., 62, 4975-4993.
[Nong 2010] Nong, H.; Zhang, J.M.; Li, D.Q.; Wang, M.; Sun, X.P.; Zhu, Y.J.; Meijer, J.; Wang, Q.H. Characterization of a novel beta-thioglucosidase CpTGG1 in Carica papaya and its substrate-dependent and ascorbic acid-independent O-beta-glucosidase activity (2010), J. Integr. Plant Biol., 52, 879-890.
[Baasanjav-Gerber 2011] Baasanjav-Gerber, C.; Monien, B.H.; Mewis, I.; Schreiner, M.; Barillari, J.; Iori, R.; Glatt, H. Identification of glucosinolate congeners able to form DNA adducts and to induce mutations upon activation by myrosinase (2011), Mol. Nutr. Food Res., 55, 783-792.
[Winde 2011] Winde, I.; Wittstock, U. Insect herbivore counteradaptations to the plant glucosinolate-myrosinase system (2011), Phytochemistry, 72, 1566-1575.
[Braschi 2011] Braschi, I.; Leoni, O.; Cinti, S.; Palmieri, S.; Gessa, C. Activity of myrosinase from Sinapis alba seeds immobilized into Ca-polygalacturonate as a simplified model of soil-root interface mucigel (2011), Plant Soil, 339, 209-218.
[Oliviero 2014] Oliviero, T.; Verkerk, R.; Van Boekel, M.A.; Dekker, M. Effect of water content and temperature on inactivation kinetics of myrosinase in broccoli (Brassica oleracea var. italica) (2014), Food Chem., 163, 197-201.
[Cordeiro 2014] Cordeiro, R.P.; Wu, C.; Holley, R.A. Contribution of endogenous plant myrosinase to the antimicrobial activity of deodorized mustard against Escherichia coli O157:H7 in fermented dry sausage (2014), Int. J. Food Microbiol., 189, 132-138.
[Mahn 2014] Mahn, A.; Angulo, A.; Cabanas, F. Purification and characterization of broccoli (Brassica oleracea var. italica) myrosinase (beta-thioglucosidase glucohydrolase) (2014), J. Agric. Food Chem., 62, 11666-11671.
[Dosz 2014] Dosz, E.B.; Ku, K.M.; Juvik, J.A.; Jeffery, E.H. Total myrosinase activity estimates in brassica vegetable produce (2014), J. Agric. Food Chem., 62, 8094-8100.
[Wade 2015a] Wade, K.L.; Ito, Y.; Ramarathnam, A.; Holtzclaw, W.D.; Fahey, J.W. Purification of active myrosinase from plants by aqueous two-phase counter-current chromatography (2015), Phytochem. Anal., 26, 47-53.
[Liebminger 2012] Liebminger, E.; Grass, J.; Jez, J.; Neumann, L.; Altmann, F.; Strasser, R. Myrosinases TGG1 and TGG2 from Arabidopsis thaliana contain exclusively oligomannosidic N-glycans (2012), Phytochemistry, 84, 24-30.
[Loebers 2014] Loebers, A.; Mueller-Uri, F.; Kreis, W. A young root-specific gene (ArMY2) from horseradish encoding a MYR II myrosinase with kinetic preference for the root-specific glucosinolate gluconasturtiin (2014), Phytochemistry, 99, 26-35.
[Zhou 2012] Zhou, C.; Tokuhisa, J.G.; Bevan, D.R.; Esen, A. Properties of beta-thioglucoside hydrolases (TGG1 and TGG2) from leaves of Arabidopsis thaliana (2012), Plant Sci., 191-192, 82-92.
[Lim 2015] Lim, S.; Lee, E.; Kim, J. Decreased sulforaphene concentration and reduced myrosinase activity of radish (Raphanus sativus L.) root during cold storage (2015), Postharvest Biol. Technol., 100, 219-225.
[Beran 2014] Beran, F.; Pauchet, Y.; Kunert, G.; Reichelt, M.; Wielsch, N.; Vogel, H.; Reinecke, A.; Svatos, A.; Mewis, I.; Schmid, D.; Ramasamy, S.; Ulrichs, C.; Hansson, B.S.; Gershenzon, J.; Heckel, D.G. Phyllotreta striolata flea beetles use host plant defense compounds to create their own glucosinolate-myrosinase system (2014), Proc. Natl. Acad. Sci. USA, 111, 7349-7354.
[Szuecs 2018] Szuecs, Z.; Plaszko, T.; Cziaky, Z.; Kiss-Szikszai, A.; Emri, T.; Bertoti, R.; Sinka, L.T.; Vasas, G.; Gonda, S. Endophytic fungi from the roots of horseradish (Armoracia rusticana) and their interactions with the defensive metabolites of the glucosinolate - myrosinase - isothiocyanate system (2018), BMC Plant Biol., 18, 85 .
[Bhat 2019] Bhat, R.; Vyas, D. Myrosinase insights on structural, catalytic, regulatory, and environmental interactions (2019), Crit. Rev. Biotechnol., 39, 508-523 .
[Okunade 2015] Okunade, O.A.; Ghawi, S.K.; Methven, L.; Niranjan, K. Thermal and pressure stability of myrosinase enzymes from black mustard (Brassica nigra L. W.D.J. Koch. var. nigra), brown mustard (Brassica juncea L. Czern. var. juncea) and yellow mustard (Sinapsis alba L. subsp. maire) seeds (2015), Food Chem., 187, 485-490 .
[Wang 2018] Wang, J.; Barba, F.J.; Soerensen, J.C.; Frandsen, H.B.; S?rensen, S.; Olsen, K.; Orlien, V. High pressure effects on myrosinase activity and glucosinolate preservation in seedlings of Brussels sprouts (2018), Food Chem., 245, 1212-1217 .
[Roman 2018] Roman, J.; Castillo, A.; Cottet, L.; Mahn, A. Kinetic and structural study of broccoli myrosinase and its interaction with different glucosinolates (2018), Food Chem., 254, 87-94 .
[Beran 2018] Beran, F.; Sporer, T.; Paetz, C.; Ahn, S.J.; Betzin, F.; Kunert, G.; Shekhov, A.; Vassao, D.G.; Bartram, S.; Lorenz, S.; Reichelt, M. One pathway is not enough the cabbage stem flea beetle Psylliodes chrysocephala uses multiple strategies to overcome the glucosinolate-myrosinase defense in its host plants (2018), Front. Plant Sci., 9, 1754 .
[Wang 2015] Wang, Z.; Yang, R.; Guo, L.; Fang, M.; Zhou, Y.; Gu, Z. Effects of abscisic acid on glucosinolate content, isothiocyanate formation and myrosinase activity in cabbage sprouts (2015), Int. J. Food Sci. Technol., 50, 1839-1846 .
[Campos 2019] Campos, D.; Aguilar-Galvez, A.; Garcixada-Rios, D.; Chirinos, R.; Limaymanta, E.; Pedreschi, R. Postharvest storage and cooking techniques affect the stability of glucosinolates and myrosinase activity of Andean mashua tubers (Tropaeolum tuberosum) (2019), Int. J. Food Sci. Technol., 54, 2387-2395 .
[Bhat 2015] Bhat, R.; Kaur, T.; Khajuria, M.; Vyas, R.; Vyas, D. Purification and characterization of a novel redox-regulated isoform of myrosinase (beta-thioglucoside glucohydrolase) from Lepidium latifolium L. (2015), J. Agric. Food Chem., 63, 10218-10226 .
[Wade 2015b] Wade, K.; Ito, Y.; Ramarathnam, A.; Holtzclaw, W.; Faheya, J. Purification of active myrosinase from plants by aqueous two-phase counter-current chromatography (2015), Phytochem. Anal., 26, 47-53 .
[Martinez-Ballesta 2015] Martinez-Ballesta, M.; Carvajal, M. Myrosinase in Brassicaceae the most important issue for glucosinolate turnover and food quality (2015), Phytochem. Rev., 14, 1045-1051 .
[Zhao 2015] Zhao, Y.; Wang, J.; Liu, Y.; Miao, H.; Cai, C.; Shao, Z.; Guo, R.; Sun, B.; Jia, C.; Zhang, L.; Gigolashvili, T.; Wang, Q. Classic myrosinase-dependent degradation of indole glucosinolate attenuates fumonisin B1-induced programmed cell death in Arabidopsis (2015), Plant J., 81, 920-933 .
[Nakano 2017] Nakano, R.T.; Pislewska-Bednarek, M.; Yamada, K.; Edger, P.P.; Miyahara, M.; Kondo, M.; Boettcher, C.; Mori, M.; Nishimura, M.; Schulze-Lefert, P.; Hara-Nishimura, I.; Bednarek, P. PYK10 myrosinase reveals a functional coordination between endoplasmic reticulum bodies and glucosinolates in Arabidopsis thaliana (2017), Plant J., 89, 204-220 .
[Fahey 2015] Fahey, J.W.; Holtzclaw, W.D.; Wehage, S.L.; Wade, K.L.; Stephenson, K.K.; Talalay, P. Sulforaphane bioavailability from glucoraphanin-rich broccoli control by active endogenous myrosinase (2015), PLoS ONE, 10, e0140963 .
[Ahuja 2016] Ahuja, I.; de Vos, R.C.; Rohloff, J.; Stoopen, G.M.; Halle, K.K.; Ahmad, S.J.; Hoang, L.; Hall, R.D.; Bones, A.M. Arabidopsis myrosinases link the glucosinolate-myrosinase system and the cuticle (2016), Sci. Rep., 6, 38990 .